MNXR144352: protein-N(pi)-phosphohistidine--D-glucose phosphotransferase

Reaction: (2S,4R,5S,6R)-6-(hydroxymethyl)oxane-2,4,5-triol (MNXM1107110) + Protein N-phosphohistidine (MNXM730390) = Protein histidine (MNXM3704) + 2-deoxy-D-glucose 6-phosphate (MNXM730536)
Mass and charge balanced.
Compounds:
- (2S,4R,5S,6R)-6-(hydroxymethyl)oxane-2,4,5-triol (MNXM1107110; chebi:125684), C6H12O5, charge 0, SMILES OC[C@H]1O[C@H](O)C[C@@H](O)[C@@H]1O
- Protein N-phosphohistidine (MNXM730390; sabiorkM:1370), C7H9N4O5P*2, charge 0, SMILES [*]NC(=O)C(CC1=CN=CN1P(=O)(O)O)NC([*])=O
- Protein histidine (MNXM3704; keggC:C00615), C7H8N4O2*2, charge 0, SMILES [*]NC(=O)[C@H](CC1=CNC=N1)NC([*])=O
- 2-deoxy-D-glucose 6-phosphate (MNXM730536; chebi:16043), C6H13O8P, charge 0, SMILES O=CC[C@@H](O)[C@H](O)[C@H](O)COP(=O)(O)O
EC numbers: 2.7.1.199 (protein-N(pi)-phosphohistidine--D-glucose phosphotransferase)

The same reaction in each source database:
- SABIO-RK 11582: Protein N-phosphohistidine + 2-Deoxyglucose = Protein histidine + 2-Deoxyglucose 6-phosphate
